Organism: Homo sapiens
Category: Metabolite Pathway / Metabolic

## Proteins
Solute carrier organic anion transporter family member 1B1 (SLCO1B1, Q9Y6L6)

## Compounds and other labels in the diagram
Liver

## Description
Baloxavir marboxil is a drug that is not metabolized by the human body as determined by current research and biotransformer analysis. Baloxavir marboxil passes through the liver and is then excreted from the body mainly through the kidney.

## References
PMID 29126136, PMID 10358072, PMID 10601278, PMID 10644574

Pathway: Baloxavir marboxil Drug Metabolism (SMP0130911, PW132579)